Characterised fungal biosynthetic genes: brassicicene C (FunBGCs)

Organism: Alternaria brassicicola ATCC 96836

Genes, in cluster order
- orf9 (BAJ10703.1; 398 aa, +): 2OG-Fe(II)-dependent dioxygenase Orf9